Organism: Bos taurus
Type: enzyme
EC: 3.1.3.16
General function: Signal transduction mechanisms
Specific function: Protein phosphatase that may play a role in regulation of cell cycle progression via dephosphorylation of its substrates whose appropriate phosphorylation states might be crucial for cell proliferation. Selectively associates with integrin linked kinase (ILK), to modulate cell adhesion and growth factor signaling. Inhibits the ILK-GSK3B signaling axis and may play an important role in inhibiting oncogenic transformation (By similarity).

Associated metabolites
Magnesium; Manganese

Protein: Integrin-linked kinase-associated serine/threonine phosphatase 2C (gene ILKAP, UniProt Q0IIF0, BMDBP00470)